Organism: Homo sapiens
Source: CollecTRI2
Regulator class: other regulator or complex
Content: signed links from curated resources and from text mining of abstracts (ExTRI2); counts in brackets are statements of an increase or a decrease

Activated targets (1):
- HAMP (hepcidin antimicrobial peptide): GOA; PMID 22728873

Regulator: RGMA (repulsive guidance molecule BMP co-receptor a)
